Kinetic measurements of one enzymatic reaction
Drosophila melanogaster: mannosyl-oligosaccharide 1,3-1,6-alpha-mannosidase (EC 3.2.1.114), alpha-Man-IIa (Q24451). Source: Insights into the mechanism of Drosophila melanogaster Golgi alpha-mannosidase II through the structural analysis of covalent reaction intermediates (PMID 12960159).
  forward direction; rate law Michaelis-Menten; recombinant; pH 5.6, 37 °C; Km(5-Fluoro-beta-L-gulosyl fluoride) 0.0002 M, kcat 0.0051 s^-1, concentration(unknown compound) 2e-08 M

Reaction: H2O + 5-Fluoro-beta-L-gulosyl fluoride <-> Unknown (SABIO-RK)
MetaNetX Reaction: MNXR133333